Methylcholanthrene
Anguilla, Comparative Toxicogenomics Database, MeSH D008748

Methylcholanthrene results in increased expression of mRNA:
- CYP1A (PMID 15915147)
